Reaction: S-Adenosyl-L-methionine + Caffeoyl-CoA <-> S-Adenosyl-L-homocysteine + Feruloyl-CoA (SABIO-RK)
Pathways: Biosynthesis of secondary metabolites; Flavonoid biosynthesis; Metabolic pathways; Phenylalanine metabolism; Phenylpropanoid biosynthesis; Stilbenoid, diarylheptanoid and gingerol biosynthesis
KEGG Reaction: R01942

Oryza sativa: tricin synthase (EC 2.1.1.175), ROMT-17 (Q7F8T6). Source: Cation dependent O-methyltransferases from rice (PMID 17943312).
  - S-Adenosyl-L-methionine + Caffeoyl-CoA => Feruloyl-CoA + S-Adenosyl-L-homocysteine; recombinant; pH 7.5, 37 °C; concentration(unknown compound) 0.05 mg/ml, Vmax 0.000625 katal g^-1, kcat/Km(Caffeoyl-CoA) 503 M^-1 s^-1, concentration(S-Adenosyl-L-methionine) 0.0001 M, Km(Caffeoyl-CoA) 7.2e-05 M
Oryza sativa: tricin synthase (EC 2.1.1.175), ROMT-15 (Q9XGP7). Source: Cation dependent O-methyltransferases from rice (PMID 17943312).
  - S-Adenosyl-L-methionine + Caffeoyl-CoA => S-Adenosyl-L-homocysteine + Feruloyl-CoA; recombinant; pH 7.5, 37 °C; Vmax 3.709e-06 katal g^-1, Km(Caffeoyl-CoA) 7.6e-05 M, concentration(S-Adenosyl-L-methionine) 0.0001 M, concentration(unknown compound) 0.02 mg/ml, kcat/Km(Caffeoyl-CoA) 2600 M^-1 s^-1
Triticum aestivum: caffeoyl-CoA O-methyltransferase (EC 2.1.1.104), OMT2 (Q38J50). Source: Characterization of a caffeic acid 3-O-methyltransferase from wheat and its function in lignin biosynthesis (PMID 17976886).
  - Caffeoyl-CoA + S-Adenosyl-L-methionine => Feruloyl-CoA + S-Adenosyl-L-homocysteine; rate law Michaelis-Menten; recombinant; 30 °C; concentration(S-Adenosyl-L-methionine) 0.0006 M, Km(Caffeoyl-CoA) 8.304e-05 ± 5.22e-06 M, kcat/Km(Caffeoyl-CoA) 6.168e+05 M^-1 s^-1, Vmax 1.26e-06 ± 1.6e-07 katal g^-1